Gene cluster studied by experiment.
Organism: Phocaeicola vulgatus
Genome: CP000139.1, 5092673-5110584
Loci: BVU_4138-BVU_4147
Evidence: sequence homology analysis
PMID: 31275257

Genes in order:

BVU_4137, 1-5 (-): conserved hypothetical protein
BVU_4138, 192-2516 (-): CAZyme, GH20 + CBM32
BVU_4139, 2533-5100 (-): CAZyme, GH2
BVU_4140, 5127-7190 (-): CAZyme, CE3 + CE20
BVU_4141, 7187-7852 (-): sialate O-acetylesterase
BVU_4142, 7854-9860 (-): CAZyme, GH20
BVU_4143, 9864-11504 (-): CAZyme, CBM93 + GH33
BVU_4144, 11637-13139 (-): transporter, TC 8.A.46.1.4
BVU_4145, 13159-16434 (-): transporter, TC 1.B.14.6.1
BVU_4147, 17020-18060 (+): aspartate-ammonia ligase

Together, these records describe host glycan degradation locus of Phocaeicola vulgatus (PUL0092).